# ATP1A1-ATP1B1-FXYD2 complex
Organism: Sus scrofa
Source: CORUM 5.0

Subunits:
- ATP1A1
- ATP1B1
- FXYD2